Pathway: protein lipoylation via endogenous pathway
Organism: Brucella abortus (strain 2308)

Class: Protein modification

Sub-pathway: protein N(6)-(lipoyl)lysine from octanoyl-[acyl-carrier-protein]
Step 1 of 2: Octanoyltransferase, gene lipB (BAB2_0651), UniProt Q2YKK8, EC 2.3.1.181
  octanoyl-[ACP] + L-lysyl-[protein] = N(6)-octanoyl-L-lysyl-[protein] + holo-[ACP] + H(+) [RHEA:17665]
  Location: Cytoplasm
  Function: Catalyzes the transfer of endogenously produced octanoic acid from octanoyl-acyl-carrier-protein onto the lipoyl domains of lipoate-dependent enzymes. Lipoyl-ACP can also act as a substrate although octanoyl-ACP is likely to be the physiological substrate.
  Evidence for the pathway: by sequence model
Step 2 of 2: Lipoyl synthase, gene lipA (BAB1_1147), UniProt Q2YPV8, EC 2.8.1.8
  [[Fe-S] cluster scaffold protein carrying a second [4Fe-4S](2+) cluster] + N(6)-octanoyl-L-lysyl-[protein] + 2 oxidized [2Fe-2S]-[ferredoxin] + 2 S-adenosyl-L-methionine + 4 H(+) = [[Fe-S] cluster scaffold protein] + N(6)-[(R)-dihydrolipoyl]-L-lysyl-[protein] + 4 Fe(3+) + 2 hydrogen sulfide + 2 5'-deoxyadenosine + 2 L-methionine + 2 reduced [2Fe-2S]-[ferredoxin] [RHEA:16585]
  Cofactors: [4Fe-4S] cluster
  Location: Cytoplasm
  Evidence for the pathway: by sequence model
